NVP-BKM120
Mus musculus, Comparative Toxicogenomics Database, MeSH C571178

NVP-BKM120 results in decreased phosphorylation of protein:
- Akt1, Rps6 (PMID 24576621)

NVP-BKM120 affects the phosphorylation of protein:
- Mapk1, Mapk3 (PMID 24576621)

NVP-BKM120 results in increased expression of protein:
- Bcl2l11 (PMID 24576621)

NVP-BKM120 results in decreased expression of protein:
- Mki67 (PMID 24576621)

Interactions in context:
- KRAS protein affects the reaction [NVP-BKM120 results in increased expression of BCL2L11 protein] (PMID 24576621)
- KRAS protein affects the reaction [NVP-BKM120 affects the phosphorylation of MAPK1 protein] (PMID 24576621)
- KRAS protein affects the reaction [NVP-BKM120 affects the phosphorylation of MAPK3 protein] (PMID 24576621)
- KRAS protein affects the reaction [NVP-BKM120 results in decreased expression of MKI67 protein] (PMID 24576621)
- [mirdametinib affects the susceptibility to KRAS protein] affects the reaction [NVP-BKM120 results in decreased expression of MKI67 protein] (PMID 24576621)

Effects on cell and tissue processes:
- KRAS protein affects the reaction [NVP-BKM120 results in decreased cellular metabolic process], in Colon, Cell Line, Tumor (PMID 24576621)
- mirdametinib affects the reaction [KRAS protein affects the reaction [NVP-BKM120 results in decreased cellular metabolic process]], in Colon, Cell Line, Tumor (PMID 24576621)
- NVP-BKM120 results in decreased cellular metabolic process, in Colon, Cell Line, Tumor (PMID 24576621)
